Cyclohexa-2,5-diene-1-carbonyl-CoA
KEGG compound C09809
Also called: Cyclohex-2,5-diene-1-carboxyl-CoA

Properties
- Formula: C28H42N7O17P3S
- Exact mass: 873.1571
- Mol weight: 873.66

Reactions
- Cyclohexa-1,5-diene-1-carbonyl-CoA <=> Cyclohexa-2,5-diene-1-carbonyl-CoA (R05609)

Pathways
- Benzoate degradation (map00362)
- Microbial metabolism in diverse environments (map01120)

Classification
- Lipids > FA  Fatty acyls > FA07 Fatty esters > FA0705 Fatty acyl CoAs

Cross-references
- PubChem: 11997
- LIPIDMAPS: LMFA07050311
- NIKKAJI: J2.771.134K
